Pathway figure: Canonical Wnt pathway (left): Wnt ligands (such as Wnt1, Wnt2, Wnt3, Wnt3a, and Wnt 8) bind to the frizzled (FZD) receptor and its coreceptors LRP5/6 (LDL-receptor-related proteins)
Paper: Wnt Pathway-Targeted Therapy in Gastrointestinal Cancers: Integrating Benchside Insights with Bedside Applications. Anirudh Nayak, et al. Cells. 2025 Feb;14(3). PMC11816596, F1
Candidate Homo sapiens genes, from OCR of the figure and alias matching: ROR2, RAC1, RHOA, GSK3B, APC, CTNNB1

Caption: Canonical Wnt pathway (left): Wnt ligands (such as Wnt1, Wnt2, Wnt3, Wnt3a, and Wnt 8) bind to the frizzled (FZD) receptor and its coreceptors LRP5/6 (LDL-receptor-related proteins). This interaction recruits disheveled (DVL) and disrupts the destruction complex (AXIN, GSK-3β, CKIα, and APC), which normally degrades β-catenin. As a result, β-catenin accumulates in the cytoplasm, translocates to the nucleus, and binds to TCF/LEF transcription factors, leading to gene activation. The target genes of this pathway include important regulators of cellular differentiation and proliferation, such as c-Myc and cyclin D. Non-canonical pathway (right): The non-canonical Wnt pathways (such as the Wnt/PCP and Wnt/Ca2+ pathways) are β-catenin-independent and involve different ligands (e.g., Wnt5a, Wnt4, and Wnt11). These ligands bind to FZD and other co-receptors such as ROR2. The signaling cascade activates proteins such as Rac1, RhoA, JNK, ROCK, and Ca2+-dependent effectors like CAMKII and NFAT. These pathways control processes like cytoskeletal remodeling, cellular migration, and polarization. Figure created on https://BioRender.com accessed on 16 September 2024
